Candidate Homo sapiens genes, from OCR of the figure and alias matching: PARP3, TNKS2, TIPARP, CXCL12, PARP10, PARP9, PARP2, PARP8, PARP6, PARP15, PARP4, PARP12, PARP11, PARP16, PMAIP1, TNKS, BCL2L1, PARP1, PARP14, BAK1, CXCR4

Caption: Proposed model of SDF-1-induced apoptosis. SDF-1-induced CXCR4 activation induces Noxa stabilization, Bak up-regulation, and Bcl-XL down-regulation. Collectively, these lead to Bax/Bak activation followed by activation of caspase-9 and caspase-3. Consistent with this model, increased expression of Noxa or Bak is shown to induce apoptosis in these cells, and Bcl-XL expression, Bak shRNA, or Noxa siRNA is shown to inhibit SDF-1-induced apoptosis. Likewise, AMD3100 and DN-Casp-9 inhibit apoptosis, providing further support for the involvement of CXCR4 and the caspase 9-mediated intrinsic pathway in this process.
Paper: CXCR4 Chemokine Receptor Signaling Induces Apoptosis in Acute Myeloid Leukemia Cells via Regulation of the Bcl-2 Family Members Bcl-XL, Noxa, and Bak. Kimberly N. Kremer, et al. J Biol Chem. 2013 Aug 9;288(32):22899-22914. PMC3743469, FIGURE 10
Pathway figure: Proposed model of SDF-1-induced apoptosis
